# Mesuaxanthone B
KEGG compound C10082
Also called: 1,5,6-Trihydroxyxanthone

## Properties
* Formula: C13H8O5
* Exact mass: 244.0372
* Mol weight: 244.20

## Classification
* Lipids > PK  Polyketides > PK13 Aromatic polyketides > PK1306 Dibenzofurans, griseofulvins, dibenzopyrans and xanthones
* Phytochemical compounds > Polyketides > Pyrones > Xanthenes

## Cross-references
* CAS: 5042-03-5
* PubChem: 12268
* KNApSAcK: C00002965
* NIKKAJI: J167.446C
